pathway: Puromycin biosynthesis

ModelSEED model template for Gram-positive bacteria, version 7. Each reaction is followed by the functional roles that bring it into a model.

ATP + NAD => NADH + H+ + 3'-Keto-3'-deoxy-ATP (rxn03938; gapfilling)
L-Tyrosine + 3'-Amino-3'-deoxy-AMP <=> H2O + N6,N6,O-Trimethylpuromycin-5'-phosphate (rxn03941; gapfilling)
Acetyl-CoA + N6,N6,O-Trimethylpuromycin-5'-phosphate => CoA + H+ + N-Acetyl-N6,N6,O-tridemethylpuromycin-5'-phosphate (rxn03942; conditional)
S-Adenosyl-L-methionine + N-Acetyl-N6,N6,O-tridemethylpuromycin-5'-phosphate <=> S-Adenosyl-homocysteine + H+ + N-Acetyl-N6,O-didemethylpuromycin-5'-phosphate (rxn03943; conditional)
S-Adenosyl-L-methionine + N-Acetyl-N6,O-didemethylpuromycin-5'-phosphate <=> S-Adenosyl-homocysteine + H+ + N-Acetyl-O-demethylpuromycin-5'-phosphate (rxn03944; conditional)
S-Adenosyl-L-methionine + N-Acetyl-O-demethylpuromycin <=> S-Adenosyl-homocysteine + H+ + N-Acetylpuromycin (rxn03946; conditional)
H2O + N-Acetylpuromycin <=> Acetate + Puromycin (rxn03947; gapfilling)